Drug: Cizutamig (USAN/INN)
KEGG drug D13214

## Properties
* Type: Peptide Bispecific antibody
* Sequence: (A chain) DIQMTQSPSS LSASVGDRVT ITCGASENIY GALNWYQQKP GKAPKLLIYG ATNLATGIPS RFSGSGSGRD FTLTISSLQP EDFATYYCQS VLTTPWTFGQ GTKLEIKRTV AAPSVFIFPP SDEQLKSGTA SVVCLLNNFY PREAKVQWKV DNALQSGNSQ ESVTEQDSKD STYSLSSTLT LSKADYEKHK VYACEVTHQG LSSPVTKSFN RGECEVQLVQ SGAEVKKPGA SVKVSCKASG FSFTNYYVHW MRQAPGQGLE WIGWISPGSD NTKYNEKFKG RVTLTADTSI STAYMELSRL RSDDTAVYYC ARDDYGNYYF DYWGQGTTVT VSSASTKGPS VFPLAPSSKS TSGGTAALGC LVKDYFPEPV TVSWNSGALT SGVHTFPAVL QSSGLYSLSS VVTVPSSSLG TQTYICNVNH KPSNTKVDKK VEPKSCDKTH TCPPCPAPEA AGGPSVFLFP PKPKDTLMIS RTPEVTCVVV DVSHEDPEVK FNWYVDGVEV HNAKTKPREE QYNSTYRVVS VLTVLHQDWL NGKEYKCKVS NKALPAPIEK TISKAKGQPR EPQVYTLPPS REEMTKNQVS LTCLVKGFYP SDIAVEWESN GQPENNYKTT PPVLDSDGSF FLYSKLTVDK SRWQQGNVFS CSVMHEALHN HYTQKSLSLS PGK (B chain) EVQLVQSGAE VKKPGASVKV SCKASGYTFT NFWMHWVRQA PGQRLEWMGA FYPGNDDTYY NQKFKGRVTI TADTSASTAY MELSSLRSED MAVYYCARSG YYGSSDAMDY WGQGTTVTVS SASTKGPSVF PLAPSSKSTS GGTAALGCLV KDYFPEPVTV SWNSGALTSG VHTFPAVLQS SGLYSLSSVV TVPSSSLGTQ TYICNVNHKP SNTKVDKKVE PKSC (C chain) DIVMTQSPDS LAVSLGERAT INCKSSQSLL NARTRKNYLA WYQQKPGQPP KLLIYWASTR ESGVPDRFSG SGSGTDFTLT ISSLQAEDVA VYYCKQSYIL RTFGGGTKVE IKRTVAAPSV FIFPPSDEQL KSGTASVVCL LNNFYPREAK VQWKVDNALQ SGNSQESVTE QDSKDSTYSL SSTLTLSKAD YEKHKVYACE VTHQGLSSPV TKSFNRGEC (Disulfide bridge: A23-A88, A134-A194, A214-B224, A236-A310, A360-A416, A436-C219, A442-A'442, A445-A'445, A477-A537, A583-A641, A'23-A'88, A'134-A'194, A'214-B'224, A'236-A'310, A'360-A'416, A'436-C'219, A'477-A'537, A'583-A'641, B22-B96, B148-B204, B'22-B'96, B'148-B'204, C23-C94, C139-C199, C'23-C'94, C'139-C'199)

## Efficacy
* Antineoplastic, Immunostimulant

## Targets
* TNFRSF17 (BCMA, CD269)
* CD3E

## Pathways of the targets
* Cytokine-cytokine receptor interaction (hsa04060)
* Hematopoietic cell lineage (hsa04640)
* Intestinal immune network for IgA production (hsa04672)

## Classification
* Target-based classification of drugs > Signaling molecules and receptors > Cytokine receptors > Tumor necrosis factor receptors > TNFRSF17 (BCMA, CD269)
* Target-based classification of drugs > Cell surface molecules and ligands > Other cell surface molecules > CD molecules > CD3E

## Comment
* Treatment of multiple myeloma

## Cross-references
* CAS: 2919209-65-5
* PubChem: 522705664
